# megakaryocyte and platelet inhibitory receptor G6b
KEGG ortholog K25640
Symbol: MPIG6B

Diseases:
  Thrombocytopenia (THC) (H00978)

Functional classification:
  KEGG Orthology (KO) > Brite Hierarchies > Protein families: signaling and cellular processes > Glycosaminoglycan binding proteins
  Glycosaminoglycan binding proteins > Heparan sulfate / Heparin > Growth factors/receptors

Genes in model organisms:
  Homo sapiens (human): MPIG6B
  Mus musculus (house mouse): Mpig6b
  Rattus norvegicus (rat): Mpig6b

Cross-references:
  GO: 0008201

References:
  de Vet EC et al. G6b, a novel immunoglobulin superfamily member encoded in the human major histocompatibility complex, interacts with SHP-1 and SHP-2. J Biol Chem 276:42070-6 (2001) doi:10.1074/jbc.M103214200
